Suggested model on key paths and determinants of resistance of P
Paths and determinants for Penicillium janthinellum to resist low and high copper. Jian Xu, et al. Sci Rep. 2015;5:10590. PMC4642507, Figure 8

The suggested model on key paths and determinants of resistance of P. janthinellum strain GXCR to Cu. Indicated here are the key, but not all, paths and determinants for Cu delivery and signaling for tolerance to Cu, which were concluded by this study. The high Cu resistance follows the paths: (1) protein degradation, which produces nonenzymatic antioxidant of amino acids; (2) high expression of Atx1; (3) Cu delivery and distribution between multiple subunits of the mitochondrial CCO and/or between the innermembrane space and the innermembrane; (4) transport of SRPR-recognized NSPs to ER by the cargo proteins under Ras signaling; (5) pathways of carnitine, glycine betaine and choline that buffer free CoA and Acyl-CoA pool in the peroxisome; and (6) more active AS exerted mainly by PMSs rather than SFs positioned on the spliceosome pathway. The potential subcellular localization of the involved components were assumed by referring to the literature. All the components are given an icon. The blue solid circles indicate Cu ion. The dashed black arrows represent the potential Cu signaling routes or some unknown Cu-extruding channels. The blue solid single arrows represent potential routes and destination of Cu delivery. The blue solid double arrows indicate Cu transport in and out of the organelles. The black solid arrow indicate the mRNA transport out of the nucleus. The thick solid red arrows indicate the metabolic events and/or the paths under high Cu. The explosive icons indicate the excessive ROS generated under high Cu. AS, alternative splicing; CaM, calmodulin; CCO, cytochrome c oxidase; Ctr, copper transporter; ER, endoplasmic reticulum; Fet3, Fe transport multicopper oxidase; Fet4, low affinity Cu/Fe transporter; Ftr1, high-affinity Fe transporter; KatGs, catalase/peroxidases; MFS, major facilitator; MTs, metallothioneins; NSPs, nascent secretory proteins; OTCS: osomolarity TCS; PMSs, pre-mRNA-splicing proteins; POD, peroxidase; Ras, Ras superfamily; ROS, reactive oxidative species; SFs, splicing factors; SLC, solute carrier; SOD, superoxide dismutase; SRPR, signal recognition particle receptor; TCS, two-component system; TFs, transcription factors; V/F-ATPases, V/F-type H+-transporting ATPases.
